Model illustrating the miR-200a-3p-mediated regulatory pathway in chicken skeletal muscle satellite cells
MicroRNA Profiling Reveals an Abundant miR-200a-3p Promotes Skeletal Muscle Satellite Cell Development by Targeting TGF-β2 and Regulating the TGF-β2/SMAD Signaling Pathway. Huadong Yin, et al. Int J Mol Sci. 2020 May;21(9):3274. PMC7247338, F11

Candidate Homo sapiens genes, from OCR of the figure and alias matching: TGFB2, SMAD1, SMAD2, SMAD5, SMAD6, SMAD9, SMAD3, SMAD4, SMAD7, TGFB1, TGFB3
